Pathway figure: Biosynthesis of spiruchostatins
Paper: Identification and characterization of the spiruchostatin biosynthetic gene cluster enables yield improvement by overexpressing a transcriptional activator. Vishwakanth Y. Potharla, et al. J Ind Microbiol Biotechnol. ;41(9):1457-1465. PMC4134368, F2
Text mining of the figure suggests these Homo sapiens genes: C2, SPIB, AMT

Caption: Biosynthesis of spiruchostatins. (A) A comparative map of the spiruchostatin biosynthetic (spi) gene cluster and the FK228 biosynthetic (dep) gene cluster. Genes are color-coded in dark red for nonribosomal peptide synthetase genes, in orange for polyketide synthase genes, in yellow for genes of tailoring enzymes, in blue for resistance genes, and in green for regulatory genes. (N) in grey indicates a pseudogene depN previously defined []. A solid line connects two genes whose deduced products have a significant sequence homology and a similar functionality; a dotted line connects two genes whose deduced products may function similarly but do not share a sequence homology. (B) A proposed model for the biosynthesis of spiruchostatins A and B by a hybrid nonribosomal peptide synthetase-polyketide synthase pathway in Pseudomonas sp. Q71576
